SO0072 regulon
Shewanella woodyi ATCC 51908, RegPrecise 3

Biological process: Hypothetical ABC transporter
Regulator family: GntR/Others
Regulator locus tag: Swoo_4863
Regulog: SO0072 - Shewanellaceae
Regulator type: Transcription factor
Regulation mode: repressor
Size: 7 genes in 2 operons
Method: comparative genomics reconstruction; positions are relative to the first gene's start codon

Regulated operons:
- SO0072-SO0073-SO0074. Site: TGTATCAATGTATTAATACA at -34 (score 7.1). Genes: SO0072 (Swoo_4863): Transcriptional regulator, GntR family, YtrA subfamily; SO0073 (Swoo_4862): ABC transporter, ATP-binding protein; SO0074 (Swoo_4861): ABC transporter permease protein.
- PF00561-COG4555-COG1668-SO0068. Site: TGTATTAATACATTGATACA at -75 (score 7.1). Genes: PF00561 (Swoo_4864): Hydrolase, alpha/beta hydrolase fold family; COG4555 (Swoo_4865): Putative ABC-type Na+ transport system, ATPase component; COG1668 (Swoo_4866): Predicted ABC-type Na+ efflux pump, permease component; SO0068 (Swoo_4867): hypothetical protein.
